iAT_PLT_636: Fatty acid activation
Organism: Homo sapiens
5 reactions and 4 genes.

- Arachidonic acid + ATP + Coenzyme A -> AMP + C20:4-CoA + Diphosphate in the cytosol. Fatty-acid--CoA ligase (EC 6.2.1.15), encoded by ACSL1 or ACSL3 or ACSL4.
- ATP + Coenzyme A + Linoleic acid (all cis C18:2) n-6 <-> AMP + Linoleic coenzyme A + Diphosphate in the cytosol. Linoleic acid:CoA ligase (AMP-forming) (EC 6.2.1.3), encoded by ACSL1.
- ATP + Coenzyme A + Octadecenoate (n-C18:1) -> AMP + Octadecenoyl-CoA (n-C18:1CoA) + Diphosphate in the cytosol. Fatty acid  CoA ligase  octadecenoate, encoded by ACSL1 or ACSL3.
- ATP + Coenzyme A + Octadecanoate (n-C18:0) -> AMP + Diphosphate + Stearoyl-CoA (n-C18:0CoA) in the cytosol. Fatty acid  CoA ligase  octadecanoate (EC 6.2.1.3), encoded by ACSL1 or ACSL3 or ACSL5.
- ATP + Coenzyme A + Hexadecanoate (n-C16:0) -> AMP + Palmitoyl-CoA (n-C16:0CoA) + Diphosphate in the cytosol. Fatty acid  CoA ligase  hexadecanoate (EC 6.2.1.3), encoded by ACSL1 or ACSL3 or ACSL5.

Genes: ACSL1, ACSL3, ACSL4, ACSL5